Molecular mechanisms and signaling pathways of ferroptosis interact with AS
Ferroptosis: the potential value target in atherosclerosis. Siyu Ouyang, et al. Cell Death Dis. 2021 Aug;12(8):782. PMC8355346, F1

Iron overload, along with ox-LDL as the major component of lipid peroxidation, are contribute to ferroptosis and promote AS, which can be transferred by DFO. Fe3+ through the cell membrane via TFR1, converted into Fe2+ by Fenton reaction. Too much Fe2+ causing iron overload in the cells, promote ferroptosis and accelerate the production of intracellular ROS, which promotes the polarization of M1 macrophages through the acetyl-p53 pathway to facilitate the occurrence of AS. The role of ox-LDL can be divided into two aspects. On the one hand, ox-LDL increases the expression of hepcidin by promoting the TLR4/NF-KB pathway, which enhances the degrading of Fpn, improving intracellular iron, and causing ferroptosis. On the other hand, the accumulation of intracellular lipid peroxidation has a mutual promotion effect with iron overload, which removal mainly through Gpx4. The interaction between ferroptosis and AS is probably through angiogenesis and inflammation.

Automatic matches of the figure's words to Homo sapiens gene names (unchecked): TLR4, ATF3, HAMP, SLC7A11, SLC3A2, GPX4
Automatic matches of the figure's words to Mus musculus gene names (unchecked): Tlr4, Atf3, Hamp, Slc7a11, Slc3a2, Gpx4
